MNXR117341: alpha-galactosidase

Reaction: alpha-D-galactose (MNXM1364486) + a non galactosylated galactose acceptor (MNXM96280) = an alpha-D-galactoside (MNXM41032) + H2O (WATER)
Not balanced or not checked.
EC numbers: 3.2.1.22 (alpha-galactosidase)

The same reaction in each source database:
- MetaCyc RXN-12088: an alpha-D-galactoside + H2O => alpha-D-galactopyranose + a non galactosylated galactose acceptor
- ModelSEED rxn40716: H2O + Alpha-D-Galactosides = alpha-D-Galactose + Non-Galactosylated-Galactose-Acceptors
